The Outer Bacterial Membrane Secretin (Secretin) Family (TC 1.B.22)

Transporter Classification Database family. Class 1: Channels/Pores; subclass 1.B: β-Barrel Porins. Superfamily: Outer Membrane Pore-forming Protein I (OMPP-I) Superfamily.

The Secretin family consists of a group of Gram-negative bacterial outer membrane proteins that form multimeric pores through which macromolecules, usually proteins, but also filamentous phage can be secreted (Bitter et al., 1998; Cornelis et al., 1998; Hu et al., 1998; Korotkov et al. 2011). These proteins form homomultimeric ring structures, with large central pores (inner diameters of ~5 nm). The pores are plugged, and consequently conductance through secretin pores is minimal. Two secretins, PilQ of Neisseria meningitidis, and PulD of Klebsiella oxytoca are dodecamers with 12 or 14 identical subunits arranged in a ring (Collins et al., 2001, 2003; Linderoth et al., 1997). Secretin phylogeny has been studied by Nguyen et al. (2000) and Clock et al. (2008). At least some secretins are constitutively in a partially open state (Disconzi et al. 2014).

Secretins are large proteins (420-750 amino acyl residues) consisting of two domains: an N-terminal periplasmic domain (the first 280 residues of XcpQ) and a C-terminal 'homology' domain that is embedded in the outer membrane (residues 283-568 in XcpQ). The C-terminal 'homology' domains of secretins are exclusively responsible for channel formation (Brok et al., 1999) but also includes the central disc and the plug (Chami et al., 2005). The C-domain penetrates both the peptidoglycan on the periplasmic side and the lipopolysaccharide and capsule layers on the cell surface (Chami et al., 2005). A C-terminal S-domain interacts with pilotin, a protein that facilitates secretin targeting to the outer membrane. Secretin subunits, containing multiple domains, interact with numerous other proteins, including secretion-system partner proteins and exoproteins. Features common to all secretins include a cylindrical arrangement of 12-15 subunits, a large periplasmic vestibule with a wide opening at one end and a periplasmic gate at the other (Korotkov et al., 2011).

Secretins function in type II protein secretion (TC #3.5; McLaughlin et al. 2012) (e.g., PulD of Klebsiella oxytoca), type III protein secretion (TC #3.6) (e.g., the hypersensitivity response secretin (HrpH) of Pseudomonas syringiae and the invasion protein secretin (InvG) of Salmonella typhimurium), competence (competence protein E (ComE) of Haemophilus influenzae), fimbrial protein export and assembly (e.g., the fimbrial assembly protein (PilQ) of Pseudomonas aeruginosa), phage assembly (e.g., the gene IV protein of bacteriophage f1), and filamentous phage secretion (Linderoth et al., 1997; Martinez et al., 1998; Nguyen et al., 2000). In Vibrio cholerae, the secretin of the type III secretion system, EpsD, which exports cholera toxin, also exports the filamentous phage, CTXQ, the genome of which encodes cholera toxin (Davis et al., 2000; Marciano et al., 1999). Filamentous phage are secreted and assembled with coat proteins simultaneously. The enteropathogenic E. coli secretin, BfpB, exports pilin subunits and several EPEC proteins, and renders cells sensitive to the antibiotic, vancomycin (Schmidt et al., 2001). Secretins are also found in TC Family 9.A.47 (The Tight Adherens (Pilus) Biogenesis Apparatus)).

The PilQ DNA competence secretin complex (3.A.11.1.3) is 15 nm wide and 34 nm long and consists of a stable 'cone' and 'cup' five ring structure with a large central channel (Burkhardt et al., 2011). The individual rings are formed by conserved domains of alternating α-helices and β-sheets. The PilQ complex spans the entire cell periphery of T. thermophilus, consistent with the hypothesis that PilQ accommodates a PilA4 comprising pseudopilus, mediating DNA transport across the outer membrane and periplasmic space in a single-step process (Burkhardt et al., 2011).